Kinase: GTF2F1 (general transcription factor IIF subunit 1)
Organism: Homo sapiens
Source: PhosphoSitePlus kinase-substrate dataset
Notation: residue and position, then seven residues on each side, with modifiable residues in lower case

Substrates (2):
- GTF2F1 (general transcription factor IIF subunit 1): S385 GGssRGNsRPGtPsA in TFIIF_alpha (in vitro); T389 RGNsRPGtPsAEGGs in TFIIF_alpha (in vitro)
- RARG (retinoic acid receptor gamma): S79 EMVPSsPsPPPPPRV (in vitro); S77 SEEMVPSsPsPPPPP (in vitro)
